PEMT (Homo sapiens): relations recorded in HumanCyc
Pathway Commons derived these pairs by rule from the database's reactions. Any PMIDs belong to those reactions, and may not test the pair.

PEMT catalyses a step that follows the step catalysed by CEPT1 [PMID 3057511, 10100195, 10191259, 10893425, 11420179, 12216837 and 2 more]; MAT1A [PMID 3057511, 9175157, 10100195, 10514445, 10644686, 11420179 and 1 more]; MAT2A [PMID 3057511, 9175157, 10100195, 10514445, 10644686, 11420179 and 1 more]; MAT2B [PMID 3057511, 9175157, 10100195, 10514445, 10644686, 11420179 and 1 more]; PISD; PTDSS2 [PMID 19014349]; SELENOI [PMID 3057511, 10100195, 10191259, 10893425, 11420179, 12216837 and 2 more].
PEMT catalyses a step that precedes the step catalysed by AHCY [PMID 3057511, 9586999, 10100195, 11420179, 12590576, 15024124 and 1 more]; AHCYL1; AHCYL2.
PEMT controls consumption of S-adenosyl-L-methionine zwitterion [PMID 3057511, 10100195, 11420179]; phosphatidylethanolamine.
PEMT controls production of S-adenosyl-L-homocysteine zwitterion [PMID 3057511, 10100195, 11420179]; phosphatidyl-N-methylethanolamine.